PCDHA4 (protocadherin alpha 4)
Signalling relations curated in SPIKE. Organism: Homo sapiens.

Interacts with: RIF1 (Y2H) [PMID 17145710]; SETDB1 (IP) [PMID 16169070]; TLE1 (IP) [PMID 16169070]; UNC119 (IP) [PMID 16169070]; TP53 (IP) [PMID 16169070, 16713569]; APLP1 (IP) [PMID 16169070]; EEF1A1 (IP) [PMID 16169070]; IGSF21 (Y2H) [PMID 16169070, 17145710]; CCDC90B (Y2H) [PMID 16169070]; LRIF1 (Y2H) [PMID 16169070]; CCR5 (Y2H) [PMID 17145710]; GAPDH (IP) [PMID 16169070, 16713569]; GDF9 (IP) [PMID 16169070]; ERG28 (IP) [PMID 16169070]